Reaction: N-hexadecanoylethanolamine + a phosphatidate + H(+) = an N-palmitoyl-phosphatidylethanolamine + H2O
Mass and charge balanced.
Compounds:
- N-hexadecanoylethanolamine (MNXM107548; chebi:71464), C18H37NO2, charge 0, SMILES CCCCCCCCCCCCCCCC(=O)NCCO
- a phosphatidate (MNXM1107831; metacycM:L-PHOSPHATIDATE), C5H5O8P*2, charge -2, SMILES [*]C(=O)OC[C@H](COP(=O)([O-])[O-])OC([*])=O
- H(+) (MNXM1; mnx:PROTON), H, charge 1, SMILES [H+]
- an N-palmitoyl-phosphatidylethanolamine (MNXM743954; metacycM:N-Palmitoyl-PE), C23H41NO9P*2, charge -1, SMILES [*]C(=O)OC[C@H](COP(=O)([O-])OCCNC(=O)CCCCCCCCCCCCCCC)OC([*])=O
- H2O (WATER; mnx:WATER), H2O, charge 0, SMILES [H]O[H]

The same reaction in each source database:
- MetaCyc: an N-palmitoyl-phosphatidylethanolamine + H2O => palmitoyl ethanolamide + a phosphatidate + H+

Names: N-acetylphosphatidylethanolamine-hydrolyzing phospholipase D
EC numbers: 3.1.4.54 (N-acetylphosphatidylethanolamine-hydrolyzing phospholipase D)
Source identifiers: MetaCyc RXN-20516
MetaNetX MNXR164871
